fructoselysine 6-kinase
Rhea reaction RHEA:28378

Enzyme classification: EC 2.7.1.218, fructoselysine 6-kinase
Equation: N(6)-(D-fructosyl)-L-lysine + ATP = N(6)-(6-phospho-D-fructosyl)-L-lysine + ADP + H(+)
Left side:
- N(6)-(D-fructosyl)-L-lysine [fructosyllysine(1+)]: CHEBI:61393; formula C12H25N2O7, charge 1; SMILES [NH3+][C@@H](CCCC[NH2+]CC(=O)[C@@H](O)[C@H](O)[C@H](O)CO)C(=O)[O-]
- ATP [ATP(4−)]: CHEBI:30616; formula C10H12N5O13P3, charge -4; SMILES Nc1ncnc2c1ncn2[C@@H]1O[C@H](COP(=O)([O-])OP(=O)([O-])OP(=O)([O-])[O-])[C@@H](O)[C@H]1O
Right side:
- N(6)-(6-phospho-D-fructosyl)-L-lysine [fructoselysine 6-phosphate(1−)]: CHEBI:61392; formula C12H24N2O10P, charge -1; SMILES [NH3+][C@@H](CCCC[NH2+]CC(=O)[C@@H](O)[C@H](O)[C@H](O)COP(=O)([O-])[O-])C(=O)[O-]
- ADP [ADP(3−)]: CHEBI:456216; formula C10H12N5O10P2, charge -3; SMILES Nc1ncnc2c1ncn2[C@@H]1O[C@H](COP(=O)([O-])OP(=O)([O-])[O-])[C@@H](O)[C@H]1O
- H(+) [hydron]: CHEBI:15378; formula H, charge 1; SMILES [H+]
Reaction SMILES (left to right): [NH3+][C@@H](CCCC[NH2+]CC(=O)[C@@H](O)[C@H](O)[C@H](O)CO)C(=O)[O-].NC1=NC=NC2=C1N=CN2[C@@H]1O[C@H](COP(=O)([O-])OP(=O)([O-])OP(=O)([O-])[O-])[C@@H](O)[C@H]1O>>[NH3+][C@@H](CCCC[NH2+]CC(=O)[C@@H](O)[C@H](O)[C@H](O)COP(=O)([O-])[O-])C(=O)[O-].NC1=NC=NC2=C1N=CN2[C@@H]1O[C@H](COP(=O)([O-])OP(=O)([O-])[O-])[C@@H](O)[C@H]1O.[H+]
Status: approved, chemically balanced.
Cross-references: EcoCyc RXN0-962; MetaCyc RXN0-962; KEGG R08124

Enzymes curated in Swiss-Prot (3 proteins, 3 organisms):
- Escherichia coli (strain K12): frlD, Fructoselysine 6-kinase (P45543; experimental; PMID:12147680)
- Escherichia coli O157:H7: frlD, Fructoselysine 6-kinase (Q8X839; by similarity)
- Shigella flexneri: frlD, Fructoselysine 6-kinase (Q83JB1; by similarity)

Literature: PMID:14641112, PMID:12147680
